Caption: PLVAP regulates vascular development and function. a Absence of Wnt and Norrin ligands for the Lpr5/Frzd receptor complex results in inactive canonical β-catenin signaling in non-barrier endothelium and in early embryonic stages in barrier endothelium. As a consequence, cytosolic β-catenin is targeted for proteolytic degradation through phosphorylation by the “β-catenin destruction complex”, which consists of the APC/axin/GSK3b-complex. Low levels of β-catenin allow upregulation of PLVAP expression in endothelial cells. However, it is unknown how PLVAP expression is upregulated during vascular development. PLVAP expression in the developing vasculature is essential during angiogenesis. PLVAP may directly promote angiogenesis or give mechanical support to capillaries, which prevents the formation of leaky vessels after the drastic remodeling steps of angiogenesis. b The canonical β-catenin signaling pathway is active in late embryonic stages in barrier endothelium. In the presence of Wnt or Norrin ligands, the “β-catenin destruction complex” is inhibited which results in the accumulation of β-catenin in cells. Nuclear β-catenin induces the transcription of β-catenin-target genes, which results in the downregulation of PLVAP expression. Low levels of PLVAP expression induce maturation of the BRB and BBB. EC endothelial cell(Adapted from [])
Paper: The role of plasmalemma vesicle-associated protein in pathological breakdown of blood–brain and blood–retinal barriers: potential novel therapeutic target for cerebral edema and diabetic macular edema. Esmeralda K. Bosma, et al. Fluids Barriers CNS. 2018;15:24. PMC6146740, F3
Pathway figure: PLVAP regulates vascular development and function
